Pathway figure: Main parts of the biochemical regulation of the G1/S restriction point in normal (non-leukemic) cell cycle
Paper: Differentiation resistance through altered retinoblastoma protein function in acute lymphoblastic leukemia: in silico modeling of the deregulations in the G1/S restriction point pathway. Eleftherios Ouzounoglou, et al. BMC Syst Biol. 2016;10:23. PMC4774111, F1

Caption: Main parts of the biochemical regulation of the G1/S restriction point in normal (non-leukemic) cell cycle. The presence of growth factors leads to the constitutive activation of Cyclin D:Cdk4,6 complexes, which in turn favors the hypo-phosphorylation of retinoblastoma protein (pRb) in early G1 phase. The hypo-phosphorylated pRb maintains the ability to inhibit E2F transcription factors. Growth factors also stimulate the metabolic machinery of the cell, leading its mass to gradually grow. When cell growth reaches a critical threshold, the Cyclin E:Cdk2 and Cyclin A:Cdk1,2 complexes are activated resulting in hyper-phosphorylation of pRb in late G1 phase (where the differentiation potential is lost), liberation of E2F transcription factors and increased Cyclin A (and Cyclin E, E2F) expression, whose levels are indicative of the passage to the S-phase
